# Beta-1,4-mannosyl-glycoprotein 4-beta-N-acetylglucosaminyltransferase (gene MGAT3, UniProt Q09327, HMDBP01709, locus 22q13.1); also called GNT-III, GlcNAc-T III, N-acetylglucosaminyltransferase III, N-glycosyl-oligosaccharide-glycoprotein N-acetylglucosaminyltransferase III

Organism: Homo sapiens
Type: enzyme
EC: 2.4.1.144
Location: Golgi apparatus membrane; Single-pass type II membrane protein
General function: Involved in beta-1,4-mannosylglycoprotein 4-beta-N-acet
Specific function: It is involved in the regulation of the biosynthesis and biological function of glycoprotein oligosaccharides. Catalyzes the addition of N-acetylglucosamine in beta 1-4 linkage to the beta-linked mannose of the trimannosyl core of N-linked sugar chains. It is one of the most important enzymes involved in the regulation of the biosynthesis of glycoprotein oligosaccharides.
Domains: Glyco_transf_17 (PF04724)

## Reactions
Uridine diphosphate-N-acetylglucosamine + beta-D-mannosyl-R = Uridine 5'-diphosphate + 4-(N-acetyl-beta-D-glucosaminyl)-beta-D-mannosyl-R (experimental data)
UDP-N-acetyl-D-glucosamine+ = UDP+ (experimental data; R05986)

## Pathways
N-Glycan biosynthesis (map00510); protein glycosylation

## Associated metabolites
Uridine diphosphate-N-acetylglucosamine; Uridine 5'-diphosphate

## Gene Ontology
Biological process: protein N-linked glycosylation via asparagine; post-translational protein modification
Cellular component: integral to membrane; Golgi membrane
Component: cell part; membrane
Function: udp-glycosyltransferase activity; catalytic activity; transferase activity, transferring glycosyl groups; transferase activity; beta-1,4-mannosylglycoprotein 4-beta-n-acetylglucosaminyltransferase activity; acetylglucosaminyltransferase activity
Molecular function: beta-1,4-mannosylglycoprotein 4-beta-N-acetylglucosaminyltransferase activity
Process: protein amino acid n-linked glycosylation; metabolic process; macromolecule metabolic process; macromolecule modification; protein modification process; protein amino acid glycosylation

## References
PMID 15489334, PMID 10591208, PMID 15461802, PMID 8370666